Ammonium excretion enabled by mfsd14a1 and mfsd14a2 Drer
GO-CAM causal activity model. Organism: Danio rerio.
Gene products: slc71a1-1, slc71a1-2

Activities:
1. activity of slc71a1-1 [mutant phenotype: PMID 36124551]
   is causally upstream of or within ammonium excretion [mutant phenotype: PMID 36124551]
2. activity of slc71a1-2 [mutant phenotype: PMID 36124551]
   is causally upstream of or within ammonium excretion [mutant phenotype: PMID 36124551]